MNXR200008: reaction in the MetaNetX namespace

Reaction: galactarate (MNXM1107694) + H(+) (MNXM1) = D-galactaro-1,5-lactone (MNXM145762) + H2O (WATER)
Mass and charge balanced.
Compounds:
- galactarate (MNXM1107694; chebi:16537), C6H8O8, charge -2, SMILES O=C([O-])[C@@H](O)[C@H](O)[C@H](O)[C@@H](O)C(=O)[O-]
- H(+) (MNXM1; mnx:PROTON), H, charge 1, SMILES [H+]
- D-galactaro-1,5-lactone (MNXM145762; chebi:83383), C6H7O7, charge -1, SMILES O=C([O-])[C@H]1OC(=O)[C@H](O)[C@@H](O)[C@H]1O
- H2O (WATER; mnx:WATER), H2O, charge 0, SMILES [H]O[H]
EC numbers: 3.1.1.M28

The same reaction in each source database:
- MetaCyc RXN-23374: D-galactaro-1,5-lactone + H2O => galactarate + H+
